Organism: Homo sapiens
Source: miRTarBase
Content: experimentally tested microRNA to target interactions; genes are those of the organism named

Weak evidence from HITS-CLIP, PMID 19536157 (2):
CT62, ZHX3

Weak evidence from HITS-CLIP, PMID 23313552 (5):
EPHX2, CCDC71L, SMC2, NUP210, CYB561

Weak evidence from HITS-CLIP, PMID 23706177 (3):
MDM2 NF2 TMEM154

Weak evidence from HITS-CLIP, PMID 23824327 (9):
CFAP418, POLA2, IPO9, TTC39B, ORMDL2, PLXNA3, MTCL3, KIAA0408, PANK3

Weak evidence from HITS-CLIP, PMID 27418678 (1):
- MBL2 (mannose binding lectin 2)

Weak evidence from PAR-CLIP, HITS-CLIP, PMID 21572407 (1):
POP7

Weak evidence from PAR-CLIP, PMID 20371350 (4):
FOXJ3, KCNB1, PSME3, SLC16A1

Weak evidence from PAR-CLIP, PMID 21572407 (5):
BICD2, CRNKL1, EPM2AIP1, LCOR, SELENOI

Weak evidence from PAR-CLIP, PMID 22012620 (3):
SIGLEC14, IGBP1, ADARB2

Weak evidence from PAR-CLIP, PMID 22100165 (6):
NPHP3 LMBRD2 ESF1 VNN3P SPRED1 ZNF772

Weak evidence from PAR-CLIP, PMID 22291592 (4):
- CLDN1 (claudin 1)
- SCO1 (synthesis of cytochrome C oxidase 1)
- ELOVL6 (ELOVL fatty acid elongase 6)
- SLC39A9 (solute carrier family 39 member 9)

Weak evidence from PAR-CLIP, PMID 23446348 (3):
GAN, STMN1, ATAD5

Weak evidence from PAR-CLIP, PMID 23592263 (5):
PLD5, ATP5MC3, TIMCC, ZFP42, RAB31

Weak evidence from PAR-CLIP, PMID 26701625 (2):
- HDGF (heparin binding growth factor)
- HSP90AB1 (heat shock protein 90 alpha family class B member 1)

Weak evidence from PAR-CLIP, PMID 27292025 (3):
TNFRSF10B, ZBTB34, PSMD12

microRNA: hsa-miR-3117-5p
